# Pyrene
KEGG compound C14335

## Properties
  Formula: C16H10
  Exact mass: 202.0783
  Mol weight: 202.25

## Reactions
  Pyrene + Oxygen <=> cis-4,5-Dihydroxy-4,5-dihydropyrene (R09161, EC 1.14.-.-)
  Pyrene + Oxygen <=> Pyrene-4,5-oxide + H2O (R09167, EC 1.14.-.-)
  Pyrene + Oxygen <=> Pyrene-1,2-oxide + H2O (R09169, EC 1.14.-.-)

## Pathways
  Polycyclic aromatic hydrocarbon degradation (map00624)
  Microbial metabolism in diverse environments (map01120)

## Cross-references
  CAS: 129-00-0
  PubChem: 17395335
  ChEBI: 39106
  PDB-CCD: 8P0[PDBj]
  NIKKAJI: J2.940H
